# USP31
Organism: Homo sapiens
Identifier: Q70CQ4
Protein name: Ubiquitin carboxyl-terminal hydrolase 31

Regulation collected from pathway and interaction resources:
- AR (Androgen receptor) regulates transcription of USP31 [HTRIdb; PMID 20610535]

Intercellular roles and location: intracellular
NetPath pathways: Epidermal growth factor receptor (EGFR)